Organism: Lacticaseibacillus casei (strain BL23) (Lactobacillus casei)

Sub-pathway: S-adenosyl-L-methionine from L-methionine
Step 1 of 1: S-adenosylmethionine synthase, gene metK (LCABL_09430), UniProt B3WCC9, EC 2.5.1.6
  L-methionine + ATP + H2O = S-adenosyl-L-methionine + phosphate + diphosphate [RHEA:21080]
  Cofactors: Mg(2+), K(+)
  Location: Cytoplasm
  Function: Catalyzes the formation of S-adenosylmethionine (AdoMet) from methionine and ATP. The overall synthetic reaction is composed of two sequential steps, AdoMet formation and the subsequent tripolyphosphate hydrolysis which occurs prior to release of AdoMet from the enzyme.
  Evidence for the pathway: by sequence model

Pathway: S-adenosyl-L-methionine biosynthesis (amino-acid biosynthesis) in Lacticaseibacillus casei (strain BL23) (Lactobacillus casei).
